Pathway figure: Autism-specific copy number variants further implicate the phosphatidylinositol signaling pathway and the glutamatergic synapse in the etiology of the disorder.
Paper: Autism-specific copy number variants further implicate the phosphatidylinositol signaling pathway and the glutamatergic synapse in the etiology of the disorder. Ivon Cuscó, et al. Hum Mol Genet. 2009 May 15;18(10):1795-1804. PMC2671988, F2
Text mining of the figure suggests these Homo sapiens genes: NAPG, GRM8, NF1, PTEN, PDK1, MTOR, TSC1, TSC2

Caption: Schematic representation of the glutamatergic synapse and the postsynaptic neuronal signaling pathways relevant to ASD, with the putative location of the proteins encoded by the genes affected by the CNVs detected [(1) PIK3CB, (2) PIK3R4, (3) PIP5K3, (4) DLG2, (5) RAF1, (6) PDPK1, (7) CHRNA7, (8) AGXT2L2, (9) GRM8 and (10) NAPG]. The interrupted arrows show the abnormal function in three monogenic disorders associated with ASD: NF1, BRRS and TSC.
